MNXR184133: reaction in the MetaNetX namespace

Reaction: (2R)-3-phospho-glyceroyl phosphate + Protein-Histidines = 2 H(+) + N(pros)-phospho-L-histidine residue + (2R)-3-phosphoglycerate
Mass and charge balanced.
Compounds:
- (2R)-3-phospho-glyceroyl phosphate (MNXM1364464; chebi:57604), C3H4O10P2, charge -4, SMILES O=C(OP(=O)([O-])[O-])[C@H](O)COP(=O)([O-])[O-]
- Protein-Histidines (MNXM680853; seedM:cpd27934), C6H8N3O*2, charge 1, SMILES [*][NH2+][C@@H](CC1=CNC=N1)C([*])=O
- H(+) (MNXM1; mnx:PROTON), H, charge 1, SMILES [H+]
- N(pros)-phospho-L-histidine residue (MNXM726468; chebi:64837), C6H6N3O4P*2, charge -2, SMILES [*]N[C@@H](CC1=CN=CN1P(=O)([O-])[O-])C([*])=O
- (2R)-3-phosphoglycerate (MNXM727604; chebi:58272), C3H4O7P, charge -3, SMILES O=C([O-])[C@H](O)COP(=O)([O-])[O-]

The same reaction in each source database:
- ModelSEED rxn41589: 1,3-Bisphospho-D-glycerate + Protein-Histidines = H+ + 3-Phosphoglycerate + PTSH-PHOSPHORYLATED
